Opposing signals regulate sex determination in the bipotential gonad
Cellular Signaling by Fibroblast Growth Factors (FGFs) and Their Receptors (FGFRs) in Male Reproduction. Leanne M. Cotton, et al. Endocr Rev. 2008 Apr;29(2):193-216. PMC2528845, F4

Opposing signals regulate sex determination in the bipotential gonad. In both XX and XY gonads at 10.5–11.5 d postcoitum (dpc), Fgf9 transcripts (blue) are detected near the gonadal surface, whereas Wnt4 transcripts (pink) are detected near the gonad mesonephric boundary (). At this time, in the bipotential gonad, there is a balance between these two competing signals. A genetic or environmental switch initiates the male pathway by creating an imbalance between these signals. Sry is activated in the XY gonad, and its expression diverts the XY gonad toward a testis-specific fate. Sry up-regulates Sox9, which has been implicated in the early steps of the male-specific pathway (,). Sox9 then up-regulates Fgf9, and Fgf9 (through FGFR2) maintains Sox9, forming a positive feedback loop in XY gonads (). In this circumstance, the balance between FGF9 and Wnt4 signals is shifted in favor of FGF9, silencing Wnt4 signaling, and the dominance of the male pathway is established. In the absence of a feed-forward loop between SOX9 and FGF9 (e.g., in XX gonads), WNT4 suppresses Fgf9 transcription, initiating the female differentiation pathway.

Text mining of the figure suggests these Homo sapiens genes: FGF9, FGFR2, SRY, WNT4, SOX9
